phenylalanyl-tRNA synthetase beta chain
KEGG ortholog K01890
Symbol: FARSB, pheT
EC: 6.1.1.20

## Reactions catalysed
- ATP + L-Phenylalanine + tRNA(Phe) <=> AMP + Diphosphate + L-Phenylalanyl-tRNA(Phe) (R03660)

## Pathways
- Aminoacyl-tRNA biosynthesis (map00970)

## Diseases
- Rajab interstitial lung disease with brain calcification (H02466)

## Functional classification
- KEGG Orthology (KO) > Brite Hierarchies > Protein families: metabolism > Amino acid related enzymes
- KEGG Orthology (KO) > Brite Hierarchies > Protein families: genetic information processing > Transfer RNA biogenesis
- Enzymes > 6. Ligases > 6.1  Forming carbon-oxygen bonds > 6.1.1  Ligases forming aminoacyl-tRNA and related compounds > 6.1.1.20  phenylalanine---tRNA ligase
- Amino acid related enzymes > Aminoacyl-tRNA synthetase > Class II (U)
- Transfer RNA biogenesis > Eukaryotic type > Aminoacyl-tRNA synthetases (AARSs) > Other AARSs
- Transfer RNA biogenesis > Prokaryotic type > Aminoacyl-tRNA synthetases (AARSs) > Other AARSs
- Aminoacyl-tRNA synthetases [br01613.html] > Aminoacyl-tRNA synthetases in prokaryotes and eukaryotes

## Genes in model organisms
- Homo sapiens (human): FARSB
- Mus musculus (house mouse): Farsb
- Drosophila melanogaster (fruit fly): beta-PheRS
- Caenorhabditis elegans (nematode): fars-3
- Saccharomyces cerevisiae (budding yeast): FRS1
- Arabidopsis thaliana (thale cress): AT1G72550
- Escherichia coli K-12 MG1655: pheT
- Bacillus subtilis subsp. subtilis 168: pheT
- Rattus norvegicus (rat): Farsb
- Danio rerio (zebrafish): farsb
- Schizosaccharomyces pombe (fission yeast): frs1
- Oryza sativa japonica (Japanese rice): 4339585
- Mycobacterium tuberculosis H37Rv: pheT
- Pseudomonas aeruginosa PAO1: pheT
- Synechocystis sp. PCC 6803: pheT

## Cross-references
- COG: COG0072
- GO: 0004826

## References
- Ling J et al. Aminoacyl-tRNA synthesis and translational quality control. Annu Rev Microbiol 63:61-78 (2009) doi:10.1146/annurev.micro.091208.073210
- Rodova M et al. Human phenylalanyl-tRNA synthetase: cloning, characterization of the deduced amino acid sequences in terms of the structural domains and coordinately  regulated expression of the alpha and beta subunits in chronic myeloid leukemia  cells. Biochem Biophys Res Commun 255:765-73 (1999) doi:10.1006/bbrc.1999.0141
